triphenyltin chloride
Chrysemys picta, Comparative Toxicogenomics Database, MeSH C012594

Interactions in context:
- triphenyltin chloride inhibits the reaction [[6-fluorotestosterone co-treated with Norgestrel] binds to and results in increased activity of AR protein] (PMID 33049310)
- triphenyltin chloride binds to and results in decreased activity of ESR1 protein (PMID 33049310)
- triphenyltin chloride binds to and results in increased activity of THRA protein (PMID 33049310)
